DDX3X-HDAC6 complex
Homo sapiens, CORUM

Histone deacetylase 6 is a multifunctional lysine deacetylase that emerged as a central facilitator of response to stress and may play an important role in cancer cell proliferation. HDAC6-interacting proteins in LNCaP metastatic prostate cancer cells were found to be involved in several cellular processes (PMID: 26643866). O00571-2 = splice variant/isoform 2 of DDX3X

Functions: histone deacetylase activity; histone deacetylase binding; regulation of RNA helicase activity
Drugs: The histone deacetylase 6-inhibitor tubacin has been shown to slow the growth of metastatic prostate cancer cells and sensitize cancer cells to chemotherapeutic agents (PMID: 26643866).
Cell line: human LNCaP cells
Purification: mass spectrometry studies of complexes; western blot
Reference: PMID 26643866

Subunits (2):
- HDAC6 (histone deacetylase 6): Histone deacetylase 6
- DDX3X (DEAD-box helicase 3 X-linked): ATP-dependent RNA helicase DDX3X
